Col1a1 (MGI:MGI:88467)
GO-CAM causal activity model. Organism: Mus musculus.

Annotated activities:
- Col1a1 has extracellular matrix structural constituent [PMID 15383546]
- Col1a1 has identical protein binding; input Col1a1 [PMID 9213002]
- Col1a1 acts causally upstream of or within intramembranous ossification [PMID 17440987]
- Col1a1 acts causally upstream of or within cartilage development involved in endochondral bone morphogenesis (results in development of long bone) [PMID 18248096]
- Col1a1 acts causally upstream of or within skeletal system morphogenesis [PMID 17440987]
- Col1a1 acts causally upstream of or within cartilage development involved in endochondral bone morphogenesis (results in development of pelvic girdle skeleton) [PMID 18248096]
- Col1a1 acts causally upstream of or within cartilage development involved in endochondral bone morphogenesis (results in development of rib) [PMID 18248096]
- Col1a1 acts causally upstream of or within negative regulation of cell-substrate adhesion [PMID 17018525]
- Col1a1 acts causally upstream of or within collagen-activated tyrosine kinase receptor signaling pathway [PMID 10970885]
- Col1a1 acts causally upstream of or within endochondral ossification [PMID 8130375]
- Col1a1 acts causally upstream of or within face morphogenesis [PMID 17440987]
- Col1a1 acts causally upstream of or within skin development (results in development of dermis connective tissue) [PMID 18248096]
- Col1a1 acts causally upstream of or within skeletal system development [PMID 8163675]
- Col1a1 acts causally upstream of or within cellular response to amino acid stimulus [PMID 20548288]
- Col1a1 acts causally upstream of or within bone trabecula formation (results in formation of anatomical entity long bone) [PMID 17440987]
- Col1a1 acts causally upstream of or within protein transport [PMID 8906420]
- Col1a1 acts causally upstream of or within blood vessel development (occurs in aorta) [PMID 14630726]
- Col1a1 has platelet-derived growth factor binding [GO_REF:0000008]
- Col1a1 has protein binding; input Col1a2 [PMID 7629088, PMID 9213002]
- Col1a1 has protein binding; input Bmp2 [PMID 17018525]
- Col1a1 has protein binding; input Col1a1 [PMID 7629088]
- Col1a1 has protein binding; input Tgfb1 [PMID 17018525]
Other statements:
- Col1a1 (located in cytoplasm (part of hepatic stellate cell)) [PMID 29636669]
- Col1a1 (located in cytoplasm (part of tooth; part of fibroblast)) [PMID 8018053]
- Col1a1 (located in extracellular matrix (part of cardiovascular system)) [PMID 8984825]
- Col1a1 (located in extracellular matrix (part of cornea stroma)) [PMID 34368841]
- Col1a1 (located in extracellular matrix (part of heart valve)) [PMID 17029294]
- Col1a1 (located in extracellular matrix (part of left ventricle cardiac muscle)) [PMID 17029294]
- Col1a1 (located in extracellular matrix (part of lung)) [PMID 2209468]
- Col1a1 (located in extracellular matrix (part of mammary gland epithelium)) [PMID 7589890]
- Col1a1 (located in extracellular matrix (part of mesangial cell)) [PMID 7573384]
- Col1a1 (located in extracellular matrix (part of palatal shelf epithelium)) [PMID 8984825]
- Col1a1 (located in extracellular matrix (part of palatal shelf)) [PMID 8984825]
- Col1a1 (located in extracellular matrix (part of right ventricle cardiac muscle)) [PMID 17029294]
- Col1a1 (located in extracellular matrix) [PMID 10878613]
- Col1a1 (located in extracellular region) [PMID 34368841]
- Col1a1 (part of collagen trimer (located in fibroblast (part of dermis))) [PMID 10608859]
- Col1a1 (part of collagen trimer (part of aorta)) [PMID 14630726]
- Col1a1 (part of collagen trimer (part of skin)) [PMID 8686743]
- Col1a1 (part of collagen trimer) [PMID 7704020]
- Col1a1 (part of collagen type I trimer (part of dermis connective tissue)) [PMID 7790374]
- Col1a1 (part of collagen type I trimer (part of tooth)) [PMID 8018053]